Text mining of the figure suggests these Homo sapiens genes: IKBKB, TNF, SOCS2, SOCS1, IL6, IL10, IL4, PTEN, TSC2, TSC1, AKT1, MTOR

Caption: Convergent signaling pathways where inflammation and metabolic signaling intersect along the CHIEF pathway.
Paper: A pathway approach to evaluating the association between the CHIEF pathway and risk of colorectal cancer. Martha L. Slattery, et al. Carcinogenesis. 2015 Jan;36(1):49-59. PMC4291046, Fig. 1
Pathway figure: Convergent signaling pathways where inflammation and metabolic signaling intersect along the CHIEF pathway
